Curated chemical-gene interactions, Comparative Toxicogenomics Database
Organism: Canis lupus familiaris

Effects on cell and tissue processes:
- the compound inhibits the reaction [ADA results in increased lipid catabolic process], in Adipocytes (PMID 7910434)

Compound: Phenylisopropyladenosine (MeSH D010660)
